Pathway figure: BMP Canonical and Non-Canonical signaling at the NMJ
Paper: Synapse development and maturation at the drosophila neuromuscular junction. Vivian T. Chou, et al. Neural Dev. 2020;15:11. PMC7397595, F3
Candidate Drosophila melanogaster genes, from OCR of the figure and alias matching: sax, tkv, GluRIIA, GluRIIB, GluRIID, GluRIIC, GluRIIE, Neto, dlp, trio

Caption: BMP Canonical and Non-Canonical signaling at the NMJ. a BMP canonical signaling includes a paracrine, retrograde mechanism whereby muscle-derived Gbb is released across the synapse where it activates BMPRs Wit and Sax/Tkv triggering internalization. Internalized Gbb is trafficked to the neuronal nucleus where it activates phosphorylation of the Mad to pMad to activate transcription of Trio-GEF promoting overall NMJ growth. A second autocrine canonical pathway involves release of Cmpy bound Gbb from the neuron where it sequestered by α2δ-3, a calcium channel subunit. Neuronally derived Gbb then binds BMPRs and causes transcriptional changes similar to the paracrine canonical pathway to regulate synaptic homeostasis and signal transmission. b BMP non-canonical signaling pathways include those that are Gbb dependent and independent. Gbb dependent non-canonical signaling involves retrograde release of Gbb where it is bound by Wit. LIMK acts as a Wit effector to inhibit Cofilin which normally promotes actin dynamics through filament severing. In a Gbb independent non-canonical mechanism, GluRIIA containing iGluRs form a positive feedback loop with local presynaptic pMad. This mechanism depends on Wit and Sax/Tkv, but not on transcription and is inhibited by Dlp (Glypican)
